A KEGG ortholog group

[Reactions catalysed]
- (2S,3R)-3-Hydroxybutane-1,2,3-tricarboxylate <=> Pyruvate + Succinate (R00409)
- Isocitrate <=> Succinate + Glyoxylate (R00479)

[Pathways]
- Glyoxylate and dicarboxylate metabolism (map00630)
- Propanoate metabolism (map00640)
- Metabolic pathways (map01100)
- Biosynthesis of secondary metabolites (map01110)
- Microbial metabolism in diverse environments (map01120)
- Carbon metabolism (map01200)

[Modules]
- Glyoxylate cycle (M00012)
- Methylcitrate cycle (M00982)

[Functional classification]
- Enzymes > 4. Lyases > 4.1  Carbon-carbon lyases > 4.1.3  Oxo-acid-lyases > 4.1.3.1  isocitrate lyase
- Enzymes > 4. Lyases > 4.1  Carbon-carbon lyases > 4.1.3  Oxo-acid-lyases > 4.1.3.30  methylisocitrate lyase

Name of this ortholog: isocitrate/methylisocitrate lyase
KEGG ortholog K01637
Symbol: ICL, aceA
EC: 4.1.3.1, 4.1.3.30

[Genes in model organisms]
- Caenorhabditis elegans (nematode): icl-1
- Saccharomyces cerevisiae (budding yeast): ICL1, ICL2
- Arabidopsis thaliana (thale cress): ICL
- Escherichia coli K-12 MG1655: aceA
- Schizosaccharomyces pombe (fission yeast): icl1
- Oryza sativa japonica (Japanese rice): ICL
- Mycobacterium tuberculosis H37Rv: icl1, aceAa, aceAb
- Pseudomonas aeruginosa PAO1: aceA

[Cross-references]
- COG: COG2224
- GO: 0004451 0046421

[References]
- Fernandez E et al. The ICL1 gene from Saccharomyces cerevisiae. Eur J Biochem 204:983-90 (1992) PMID:1551398
